Regulator: COMT
Type: protein
Organism: Homo sapiens
Identifier: P21964
Protein name: Catechol O-methyltransferase

Targets:
- COMT up-regulates the quantity of 3-methoxytyramine (small molecule) by chemical modification. NBK536726
- COMT down-regulates the quantity of dopamine (small molecule) by chemical modification. NBK536726